Reaction: maltopentaose + H2O = alpha-maltotetraose + beta-D-fructose
Mass and charge balanced.

The same reaction in each source database:
- BiGG: D-Fructose + Maltotetraose = H2O H2O + Maltopentaose

Names: Alpha-Amylase

Source identifiers: BiGG HMR_8576
MetaNetX MNXR158868
